Lysine biosynthesis in Xylella fastidiosa
Subsystem of Oliveira2022 - GSM Model of the Xylella fastidiosa’s_iMS508 (BioModels MODEL2205020002), a genome-scale metabolic model of Xylella fastidiosa. It holds 15 reactions and 11 genes.

1. L-Aspartate4-semialdehyde+Orthophosphate+NADP+<=>4-Phospho-L-aspartate+NADPH+H+ (R02291__cytop), EC 1.2.1.11
   NADP+ + L-Aspartate 4-semialdehyde + Orthophosphate ⇌ NADPH + H+ + 4-Phospho-L-aspartate  (cytoplasmic)
   Genes: asd [B9J09_RS07910]

2. N-Succinyl-LL-2,6-diaminoheptanedioate+H2O=>Succinate+LL-2,6-Diaminoheptanedioate (R02734__cytop), EC 3.5.1.18
   N-Succinyl-LL-2,6-diaminoheptanedioate + H2O → Succinate + LL-2,6-Diaminoheptanedioate  (cytoplasmic)
   Genes: B9J09_RS00490

3. LL-2,6-Diaminoheptanedioate<=>meso-2,6-Diaminoheptanedioate (R02735__cytop), EC 5.1.1.7
   LL-2,6-Diaminoheptanedioate ⇌ meso-2,6-Diaminoheptanedioate  (cytoplasmic)
   Genes: B9J09_RS07425

4. ATP+UDP-N-acetylmuramoyl-L-alanyl-D-glutamate+meso-2,6-Diaminoheptanedioate=>ADP+Orthophosphate+UDP-N-acetylmuramoyl-L-alanyl-gamma-D-glutamyl-meso-2,6-diaminopimelate (R02788__cytop), EC 6.3.2.13
   UDP-N-acetylmuramoyl-L-alanyl-D-glutamate + ATP + meso-2,6-Diaminoheptanedioate → UDP-N-acetylmuramoyl-L-alanyl-gamma-D-glutamyl-meso-2,6-diaminopimelate + ADP + Orthophosphate  (cytoplasmic)
   Genes: B9J09_RS10505

5. ATP+UDP-N-acetylmuramoyl-L-alanyl-gamma-D-glutamyl-meso-2,6-diaminopimelate+D-Alanyl-D-alanine=>ADP+Orthophosphate+UDP-N-acetylmuramoyl-L-alanyl-D-glutamyl-6-carboxy-L-lysyl-D-alanyl-D-alanine (R04617__cytop), EC 6.3.2.10
   UDP-N-acetylmuramoyl-L-alanyl-gamma-D-glutamyl-meso-2,6-diaminopimelate + ATP + D-Alanyl-D-alanine → ADP + UDP-N-acetylmuramoyl-L-alanyl-D-glutamyl-6-carboxy-L-lysyl-D-alanyl-D-alanine + Orthophosphate  (cytoplasmic)
   Genes: B9J09_RS10500

6. meso-2,6-Diaminoheptanedioate=>L-Lysine+CO2 (R00451__cytop), EC 4.1.1.20
   meso-2,6-Diaminoheptanedioate → L-Lysine + CO2  (cytoplasmic)
   Genes: B9J09_RS09115

7. L-Aspartate4-semialdehyde+NADPH+H+=>L-Homoserine+NADP+ (R01775__cytop), EC 1.1.1.3
   NADPH + L-Aspartate 4-semialdehyde + H+ → L-Homoserine + NADP+  (cytoplasmic)
   Genes: B9J09_RS03795

8. L-Aspartate4-semialdehyde+NADH+H+=>L-Homoserine+NAD+ (R01773__cytop), EC 1.1.1.3
   L-Aspartate 4-semialdehyde + NADH + H+ → L-Homoserine + NAD+  (cytoplasmic)
   Genes: B9J09_RS03795

9. N-Succinyl-LL-2,6-diaminoheptanedioate+2-Oxoglutarate<=>N-Succinyl-2-L-amino-6-oxoheptanedioate+L-Glutamate (R04475__cytop), EC 2.6.1.17
   N-Succinyl-LL-2,6-diaminoheptanedioate + 2-Oxoglutarate ⇌ N-Succinyl-2-L-amino-6-oxoheptanedioate + L-Glutamate  (cytoplasmic)
   Genes: B9J09_RS07665

10. ATP+UDP-N-acetylmuramoyl-L-alanyl-D-glutamate+meso-2,6-Diaminoheptanedioate=>ADP+Orthophosphate+UDP-N-acetylmuramoyl-L-alanyl-gamma-D-glutamyl-meso-2,6-diaminopimelate (R02788__perip), EC 6.3.2.13
   ATP + UDP-N-acetylmuramoyl-L-alanyl-D-glutamate + meso-2,6-Diaminoheptanedioate → UDP-N-acetylmuramoyl-L-alanyl-gamma-D-glutamyl-meso-2,6-diaminopimelate + Orthophosphate + ADP  (periplasmic)
   Genes: B9J09_RS10505

11. L-Aspartate4-semialdehyde+Pyruvate<=>(2S,4S)-4-Hydroxy-2,3,4,5-tetrahydrodipicolinate+H2O (R10147__cytop), EC 4.3.3.7
   L-Aspartate 4-semialdehyde + Pyruvate ⇌ (2S,4S)-4-Hydroxy-2,3,4,5-tetrahydrodipicolinate + H2O  (cytoplasmic)
   Genes: B9J09_RS09775

12. (2S,4S)-4-Hydroxy-2,3,4,5-tetrahydrodipicolinate+NADPH+H+=>2,3,4,5-Tetrahydrodipicolinate+NADP++H2O (R04199__cytop), EC 1.17.1.8
   (2S,4S)-4-Hydroxy-2,3,4,5-tetrahydrodipicolinate + NADPH + H+ → NADP+ + 2,3,4,5-Tetrahydrodipicolinate + H2O  (cytoplasmic)
   Genes: B9J09_RS09170

13. Succinyl-CoA+2,3,4,5-Tetrahydrodipicolinate+H2O=>CoA+N-Succinyl-2-L-amino-6-oxoheptanedioate (R04365__cytop), EC 2.3.1.117
   Succinyl-CoA + 2,3,4,5-Tetrahydrodipicolinate + H2O → CoA + N-Succinyl-2-L-amino-6-oxoheptanedioate  (cytoplasmic)
   Genes: B9J09_RS00480

14. (2S,4S)-4-Hydroxy-2,3,4,5-tetrahydrodipicolinate+NADH+H+=>2,3,4,5-Tetrahydrodipicolinate+NAD++H2O (R04198__cytop), EC 1.17.1.8
   (2S,4S)-4-Hydroxy-2,3,4,5-tetrahydrodipicolinate + NADH + H+ → 2,3,4,5-Tetrahydrodipicolinate + NAD+ + H2O  (cytoplasmic)
   Genes: B9J09_RS09170

15. ATP+L-Aspartate=>ADP+4-Phospho-L-aspartate (R00480__cytop), EC 2.7.2.4
   L-Aspartate + ATP → ADP + 4-Phospho-L-aspartate  (cytoplasmic)
   Genes: B9J09_RS03795